probable ATP-binding component of ABC transporter (PA2294)

Organism: Pseudomonas aeruginosa PAO1
Location: Cytoplasmic Membrane
Specific function: ATP binding, ATPase activity

Gene Ontology
Function: ATP binding; ATPase activity